# UCKL1
Type: protein
Organism: Homo sapiens
Identifier: Q9NWZ5
Protein name: Uridine-cytidine kinase-like 1

Targets:
UCKL1 up-regulates the quantity of ADP(3-) (small molecule) by chemical modification. PMID 35583288
UCKL1 up-regulates the quantity of cytidine 5'-monophosphate(2-) (small molecule) by chemical modification. PMID 35583288
UCKL1 up-regulates the quantity of uridine 5'-monophosphate(2-) (small molecule) by chemical modification. PMID 35583288
UCKL1 down-regulates the quantity of ATP(4-) (small molecule) by chemical modification. PMID 35583288
UCKL1 down-regulates the quantity of cytidine (small molecule) by chemical modification. PMID 35583288
UCKL1 down-regulates the quantity of uridine (small molecule) by chemical modification. PMID 35583288